Organism: Bacillus velezensis (strain DSM 23117 / BGSC 10A6 / LMG 26770 / FZB42) (Bacillus amyloliquefaciens subsp. plantarum)

Sub-pathway: L-valine from pyruvate
Step 2 of 4: Ketol-acid reductoisomerase (NADP(+)), gene ilvC (RBAM_025350), UniProt A7Z7B9, EC 1.1.1.86
  (2R)-2,3-dihydroxy-3-methylbutanoate + NADP(+) = (2S)-2-acetolactate + NADPH + H(+) [RHEA:22068]
  (2R,3R)-2,3-dihydroxy-3-methylpentanoate + NADP(+) = (S)-2-ethyl-2-hydroxy-3-oxobutanoate + NADPH + H(+) [RHEA:13493]
  Cofactors: Mg(2+)
  Function: Involved in the biosynthesis of branched-chain amino acids (BCAA). Catalyzes an alkyl-migration followed by a ketol-acid reduction of (S)-2-acetolactate (S2AL) to yield (R)-2,3-dihydroxy-isovalerate. In the isomerase reaction, S2AL is rearranged via a Mg-dependent methyl migration to produce 3-hydroxy-3-methyl-2-ketobutyrate (HMKB). In the reductase reaction, this 2-ketoacid undergoes a metal-dependent reduction by NADPH to yield (R)-2,3-dihydroxy-isovalerate.
  Evidence for the pathway: by sequence model
Step 3 of 4: Dihydroxy-acid dehydratase, gene ilvD (RBAM_020010), UniProt A7Z5T7, EC 4.2.1.9
  (2R)-2,3-dihydroxy-3-methylbutanoate => 3-methyl-2-oxobutanoate + H2O [RHEA:24809]
  (2R,3R)-2,3-dihydroxy-3-methylpentanoate => (S)-3-methyl-2-oxopentanoate + H2O [RHEA:27694]
  Cofactors: [2Fe-2S] cluster, Mg(2+)
  Function: Functions in the biosynthesis of branched-chain amino acids. Catalyzes the dehydration of (2R,3R)-2,3-dihydroxy-3-methylpentanoate (2,3-dihydroxy-3-methylvalerate) into 2-oxo-3-methylpentanoate (2-oxo-3-methylvalerate) and of (2R)-2,3-dihydroxy-3-methylbutanoate (2,3-dihydroxyisovalerate) into 2-oxo-3-methylbutanoate (2-oxoisovalerate), the penultimate precursor to L-isoleucine and L-valine, respectively.
  Evidence for the pathway: by sequence model

Pathway: L-valine biosynthesis (amino-acid biosynthesis) in Bacillus velezensis (strain DSM 23117 / BGSC 10A6 / LMG 26770 / FZB42) (Bacillus amyloliquefaciens subsp. plantarum).
